ModelSEED biochemistry: EC 1.14.12

111 reactions.

R05279 (rxn03591): O2 + 3 H+ + Sulfanilic acid => NH3 + 4-Sulfocatechol. EC 1.14.12.-; KEGG R05279; not balanced as written (CI:-2)
R05280 (rxn03592): O2 + 3 H+ + ABEE => NH3 + Protocatechuate. EC 1.14.12.-; KEGG R05280; not balanced as written (CI:2)
R05290 (rxn03602): NADH + O2 + H+ + Toluate => NAD + 4-Methylcyclohexa-3,5-diene-1,2-cis-diol-1-carboxylic acid. EC 1.14.12.-; KEGG R05290; BiGG PTOLDOX
R05291 (rxn03603): NADPH + O2 + H+ + Toluate => NADP + 4-Methylcyclohexa-3,5-diene-1,2-cis-diol-1-carboxylic acid. EC 1.14.12.-; KEGG R05291
toluene-4-sulfonate,NADH:oxygen oxidoreductase (3,4-hydroxylating, sulfite-forming) (rxn03606): NADH + O2 + H+ + Tosylate => NAD + Sulfite + 4-Methylcatechol. EC 1.14.12.-; KEGG R05294; MetaCyc TSDOSALCAL-RXN
R05417 (rxn03717): NADH + O2 + H+ + Styrene => NAD + Styrene cis-glycol. EC 1.14.12.-; KEGG R05417
R05428 (rxn03728): NADH + O2 + H+ + o-Toluate => NAD + 1,2-Dihydroxy-6-methylcyclohexa-3,5-dienecarboxylate. EC 1.14.12.-; KEGG R05428
R05429 (rxn03729): NADH + O2 + H+ + p-Dichlorobenzene => NAD + 3,6-Dichloro-cis-1,2-dihydroxycyclohexa-3,5-diene. EC 1.14.12.-; KEGG R05429; MetaCyc DIOXYXANFL-RXN
R05430 (rxn03730): 2 NADH + O2 + 2 Indanone => 2 NAD + 2 H+ + 2 Dihydrocoumarin. EC 1.14.12.-; KEGG R05430; not balanced as written (CI:4)
R05431 (rxn03731): 2 NADH + O2 + 2 Indanone => 2 NAD + 2 H+ + 2 3-Hydroxy-1-indanone. EC 1.14.12.-; KEGG R05431; not balanced as written (CI:4)
R05432 (rxn03732): 2 NADPH + O2 + 2 Indanone => 2 NADP + 2 H+ + 2 Dihydrocoumarin. EC 1.14.12.-; KEGG R05432; not balanced as written (CI:4)
R05433 (rxn03733): 2 NADPH + O2 + 2 Indanone => 2 NADP + 2 H+ + 2 3-Hydroxy-1-indanone. EC 1.14.12.-; KEGG R05433; not balanced as written (CI:4)
R05434 (rxn03734): NADH + O2 + H+ + Dibenzofuran => NAD + 2,2',3-Trihydroxybiphenyl. EC 1.14.12.-; KEGG R05434; MetaCyc R606-RXN; Rhea 42460, 42461, 42462, 42463
R05435 (rxn03735): 2 NADH + O2 + 9-Fluorenone => 2 NAD + 3,4-Dihydroxy-3,4-dihydro-9-fluorenone. EC 1.14.12.-; KEGG R05435; not balanced as written (CI:2)
R05436 (rxn03736): 2 NADPH + O2 + 9-Fluorenone => 2 NADP + 3,4-Dihydroxy-3,4-dihydro-9-fluorenone. EC 1.14.12.-; KEGG R05436; not balanced as written (CI:2)
R05437 (rxn03737): 2 NADH + O2 + 2 2-Indanone => 2 NAD + 2 H+ + 2 3-Isochromanone. EC 1.14.12.-; KEGG R05437; not balanced as written (CI:4)
R05438 (rxn03738): 2 NADPH + O2 + 2 2-Indanone => 2 NADP + 2 H+ + 2 3-Isochromanone. EC 1.14.12.-; KEGG R05438; not balanced as written (CI:4)
R05439 (rxn03739): NADH + O2 + H+ + Dibenzo-p-dioxin => NAD + 2,2',3-Trihydroxydiphenylether. EC 1.14.12.-; KEGG R05439; Rhea 42472, 42473, 42474, 42475
R05440 (rxn03740): NADH + O2 + H+ + Ethylenzene => NAD + cis-1,2-Dihydro-3-ethylcatechol. EC 1.14.12.-; KEGG R05440
R05665 (rxn03936): NADH + O2 + H+ + m-toluate => NAD + 1,2-Dihydroxy-3-methylcyclohexa-3,5-dienecarboxylate. EC 1.14.12.-; KEGG R05665; BiGG MTOLDOX
R06831 (rxn04646): NADH + O2 + H+ + Trichlorobenzene A => NAD + 3,4,6-Trichloro-cis-1,2-dihydroxycyclohexa-3,5-diene. EC 1.14.12.-; KEGG R06831; MetaCyc RXN-9877
R06856 (rxn04671): NADH + O2 + H+ + Chlorobenzene => NAD + 3-Chloro-cis-1,2-dihydroxycyclohexa-3,5-diene. EC 1.14.12.-; KEGG R06856; MetaCyc RXN-9858; Rhea 57512, 57513, 57514, 57515
R06919 (rxn04728): NADH + O2 + H+ + 1-Naphthoic acid => NAD + cis-1,2-Dihydroxy-1,2-dihydro-8-carboxynaphthalene. EC 1.14.12.-; KEGG R06919
R07799 (rxn07606): O2 + 2 H+ + 9-Fluorenone => 1-Hydro-1,1a-dihydroxy-9-fluorenone. EC 1.14.12.-; KEGG R07799; MetaCyc RXN-2501; not balanced as written (CI:-2)
R08103 (rxn07892): NADH + O2 + H+ + Fluorobenzene => NAD + 4-Fluorocyclohexadiene-cis,cis-1,2-diol. EC 1.14.12.-; KEGG R08103
R08104 (rxn07893): NADH + O2 + H+ + Fluorobenzene => NAD + 1-Fluorocyclohexadiene-cis,cis-1,2-diol. EC 1.14.12.-; KEGG R08104
R09130 (rxn15992): NADH + O2 + H+ + 1,2,3,4-Tetrachlorobenzene => NAD + cis-Chlorobenzene dihydrodiol. EC 1.14.12.-; KEGG R09130
R09131 (rxn15993): NADPH + O2 + H+ + 1,2,3,4-Tetrachlorobenzene => NADP + cis-Chlorobenzene dihydrodiol. EC 1.14.12.-; KEGG R09131
R09160 (rxn16022): NADH + O2 + H+ + Benzpyrene => NAD + Benzo[a]pyrene-cis-7,8-dihydrodiol. EC 1.14.12.-; KEGG R09160
R09165 (rxn16027): NADH + O2 + H+ + Phenanthrene-4-carboxylate => NAD + cis-3,4-Phenanthrenedihydrodiol-4-carboxylate. EC 1.14.12.-; KEGG R09165
R09201 (rxn16063): NADH + O2 + H+ + 2,4-Dichlorotoluene => NAD + 4,6-Dichloro-3-methyl-cis-1,2-dihydroxycyclohexa-3,5-diene. EC 1.14.12.-; KEGG R09201
R09204 (rxn16066): NADH + O2 + H+ + Benzpyrene => NAD + Benzo[a]pyrene-cis-4,5-dihydrodiol. EC 1.14.12.-; KEGG R09204
R09209 (rxn16071): NADH + O2 + H+ + Benzpyrene => NAD + Benzo[a]pyrene-cis-11,12-dihydrodiol. EC 1.14.12.-; KEGG R09209
R09227 (rxn16089): NADH + O2 + H+ + Phthalate => NAD + Phthalate 3,4-cis-dihydrodiol. EC 1.14.12.-; KEGG R09227; MetaCyc RXN-11679; also called phthalate 3,4-dioxygenase
R09233 (rxn16095): NADH + O2 + H+ + 2,4-DNT => NAD + Nitrite + 4-Methyl-5-nitrocatechol. EC 1.14.12.-, 1.14.12.24; KEGG R09233; MetaCyc RXN-8820; Rhea 46760, 46761, 46762, 46763
BSDOSALCAL-RXN.c (rxn19243): NADH + O2 + H+ + BS => NAD + Catechol + Sulfite. EC 1.14.12.-; MetaCyc BSDOSALCAL-RXN
R602-RXN.c (rxn20765): NADH + O2 + H+ + Dibenzo-p-dioxin => NAD + 4,4a-dihydroxy-dihydro-dibenzo-p-dioxin. EC 1.14.12.-; MetaCyc R602-RXN
RXN-10421.c (rxn20895): O2 + 3-chlorobenzoate + Donor-H2 <=> Acceptor + 1-carboxy-3-chloro-4,5-dihydroxycyclohexa-2,6-diene. EC 1.14.12.-; MetaCyc RXN-10421; not balanced as written (CPDFORMERROR)
RXN-10422.c (rxn20896): O2 + 3-chlorobenzoate + Donor-H2 <=> Acceptor + 1-carboxy-3-chloro-3,4-dihydroxycyclohexa-1,5-diene. EC 1.14.12.-; MetaCyc RXN-10422; not balanced as written (CPDFORMERROR)
RXN-10427.c (rxn20901): O2 + 3,4-dichlorobenzoate + Donor-H2 <=> Acceptor + 3,4-dichlorobenzoate-cis-4,5-diol. EC 1.14.12.-; MetaCyc RXN-10427; not balanced as written (CPDFORMERROR)
aniline dioxygenase (rxn21894): NADH + O2 + Aniline => NAD + H+ + 4-Aminocatechol. EC 1.14.12.-; MetaCyc RXN-11507; not balanced as written (CI:2)
3-chlorobenzoate hydroxylase (rxn25900): NADH + O2 + H+ + 3-chlorobenzoate => NAD + 3-chloro-3,5-cyclohexadiene-l,2-diol-1-carboxylate. EC 1.14.12.-; MetaCyc RXN-9871; also called 3-chlorobenzoate 1,2-dioxygenase; 3-chlorobenzoic hydroxylase
3-chlorobenzoate hydroxylase (rxn25901): NADH + O2 + H+ + 3-chlorobenzoate => NAD + 5-chloro-3,5-cyclohexadiene-l,2-diol-1-carboxylate. EC 1.14.12.-; MetaCyc RXN-9872; also called 3-chlorobenzoate 1,2-dioxygenase; 3-chlorobenzoic hydroxylase
RXN-9878.c (rxn25906): NADH + O2 + H+ + o-Dichlorobenzene => NAD + 1,2-dichlorobenzene dihydrodiol. EC 1.14.12.f; MetaCyc RXN-9878
Anthranilate,NADH:oxygen oxidoreductase (1,2-hydroxylating, deaminating, decarboxylating) (rxn00594): NADH + O2 + 3 H+ + Anthranilate => NAD + CO2 + NH3 + Catechol. EC 1.14.12.1; KEGG R00823; MetaCyc 1.14.12.1-RXN; Rhea 11076, 11077, 11078, 11079; also called Anthranilate,NADH:oxygen oxidoreductase (1,2-hydroxylating,; anthranilate 1,2-dioxygenase (deaminating, decarboxylating); anthranilate hydroxylase; anthranilate,NAD(P)H:oxygen oxidoreductase (1,2-hydroxylating, deaminating, decarboxylating)
Anthranilate,NADPH:oxygen oxidoreductase (1,2-hydroxylating, deaminating, decarboxylating) (rxn00595): NADPH + O2 + 3 H+ + Anthranilate => NADP + CO2 + NH3 + Catechol. EC 1.14.12.1; KEGG R00825; MetaCyc 1.14.12.1-RXN; Rhea 11072, 11073, 11074, 11075; also called Anthranilate,NADPH:oxygen oxidoreductase (1,2-hydroxylating,; anthranilate 1,2-dioxygenase (deaminating, decarboxylating); anthranilate hydroxylase; anthranilate,NAD(P)H:oxygen oxidoreductase (1,2-hydroxylating, deaminating, decarboxylating)
anthranilate hydroxylase (rxn17066): O2 + 3 H+ + Anthranilate + NADH-P-OR-NOP <=> CO2 + NH3 + Catechol + NAD-P-OR-NOP. EC 1.14.12.1; MetaCyc 1.14.12.1-RXN; also called anthranilate 1,2-dioxygenase (deaminating, decarboxylating); anthranilate,NAD(P)H:oxygen oxidoreductase (1,2-hydroxylating, deaminating, decarboxylating); anthranilic acid hydroxylase; anthranilic hydroxylase
benzene,NADH:oxygene 1,2-oxidoreductase (rxn02526): NADH + O2 + H+ + Benzene => NAD + cis-Benzeneglycol. EC 1.14.12.3; KEGG R03543; MetaCyc BENZENE-12-DIOXYGENASE-RXN; Rhea 13813, 13814, 13815, 13816; also called benzene 1,2-dioxygenase; benzene dioxygenase; benzene hydroxylase; benzene,NADH:oxygen oxidoreductase (1,2-hydroxylating)
3-hydroxy-2-methylpyridine-5-carboxylate,NADH:oxygen oxidoreductase (decyclizing) (rxn02427): NADH + O2 + 3-Hydroxy-2-methylpyridine-5-carboxylate => NAD + 2-(Acetamidomethylene)succinate. EC 1.14.12.4; KEGG R03385; MetaCyc 1.14.12.4-RXN; Rhea 10860, 10861, 10862, 10863; also called (decyclizing); 2-methyl-3-hydroxypyridine 5-carboxylic acid dioxygenase; 3-hydroxy-2-methylpyridine-5-carboxylate,NAD(P)H:oxygen oxidoreductase (decyclizing); 3-hydroxy-2-methylpyridine-5-carboxylate,NADH:oxygen oxidoreductase
3-hydroxy-2-methylpyridine-5-carboxylate,NADPH:oxygen oxidoreductase (decyclizing) (rxn02428): NADPH + O2 + 3-Hydroxy-2-methylpyridine-5-carboxylate => NADP + 2-(Acetamidomethylene)succinate. EC 1.14.12.4; KEGG R03386; MetaCyc 1.14.12.4-RXN; Rhea 10864, 10865, 10866, 10867; also called (decyclizing); 2-methyl-3-hydroxypyridine 5-carboxylic acid dioxygenase; 3-hydroxy-2-methylpyridine-5-carboxylate,NAD(P)H:oxygen oxidoreductase (decyclizing); 3-hydroxy-2-methylpyridine-5-carboxylate,NADPH:oxygen oxidoreductase
3-hydroxy-2-methylpyridine-5-carboxylate,NAD(P)H:oxygen oxidoreductase (decyclizing) (rxn17067): O2 + 3-Hydroxy-2-methylpyridine-5-carboxylate + NADH-P-OR-NOP <=> 2-(Acetamidomethylene)succinate + NAD-P-OR-NOP. EC 1.14.12.4; MetaCyc 1.14.12.4-RXN; also called 2-methyl-3-hydroxypyridine 5-carboxylic acid dioxygenase; 3-hydroxy-2-methylpyridinecarboxylate dioxygenase; 3-hydroxy-3-methylpyridinecarboxylate dioxygenase [incorrect]; methylhydroxypyridine carboxylate dioxygenase
5-pyridoxate,NADPH:oxygen oxidoreductase (decyclizing) (rxn03139): NADPH + O2 + 5-Pyridoxate => NADP + 2-(Acetamidomethylene)-3-(hydroxymethyl)succinate. EC 1.14.12.5, 1.14.13.241; KEGG R04570; MetaCyc 5-PYRIDOXATE-DIOXYGENASE-RXN; also called 5-pyridoxate dioxygenase; 5-pyridoxate oxidase
Phthalate,NADH:oxygen oxidoreductase (4,5-hydroxylating) (rxn02593): NADH + O2 + H+ + Phthalate => NAD + Phthalate-4,5-cis-dihydrodiol. EC 1.14.12.7; KEGG R03630; MetaCyc PHTHALATE-45-DIOXYGENASE-RXN; Rhea 17489, 17490, 17491, 17492; also called PDO; phthalate 4,5-dioxygenase; phthalate dioxygenase
4-sulfobenzoate,NADH:oxygen oxidoreductase (3,4-hydroxylating, sulfite-forming) (rxn01197): NADH + O2 + H+ + 4-Sulfobenzoate => NAD + Sulfite + Protocatechuate. EC 1.14.12.8; KEGG R01636; MetaCyc 4-SULFOBENZOATE-34-DIOXYGENASE-RXN; Rhea 13937, 13938, 13939, 13940; also called 4-sulfobenzoate 3,4-dioxygenase; 4-sulfobenzoate 3,4-dioxygenase system; 4-sulfobenzoate dioxygenase; 4-sulfobenzoate,NADH:oxygen oxidoreductase (3,4-hydroxylating,
4-chlorophenylacetate,NADH:oxygen oxidoreductase (3,4-hydroxylating, (rxn02368): NADH + O2 + H+ + 4-Chlorophenylacetate => NAD + Homoprotocatechuate. EC 1.14.12.9; also called dechlorinating); not balanced as written (MI:Cl:-1/H:-1)
4-chlorophenylacetate,NADH:oxygen oxidoreductase (3,4-hydroxylating, dechlorinating) (rxn06359): NADH + O2 + 4-Chlorophenylacetate => NAD + Cl- + Homoprotocatechuate. EC 1.14.12.9; KEGG R03306; MetaCyc 1.14.12.9-RXN; Rhea 14689, 14690, 14691, 14692; also called 4-chlorophenylacetate 3,4-dioxygenase
Benzoate,NADH:oxygen oxidoreductase (1,2-hydroxylating, (rxn00590): NADH + O2 + Benzoate => NAD + CO2 + Catechol. EC 1.14.12.10; also called decarboxylating); not balanced as written (CI:2)
R05621 (rxn03897): NADH + O2 + H+ + Benzoate => NAD + cis-1,2-dihydroxybenzoate. EC 1.14.12.10; KEGG R05621; MetaCyc BENZOATE-12-DIOXYGENASE-RXN; BiGG BENA, BZ12DOX; Rhea 12633, 12634, 12635, 12636; also called benzoate 1,2-dioxygenase; benzoate dioxygenase; benzoate hydroxylase; benzoate,NADH:oxygen oxidoreductase (1,2-hydroxylating)
R05622 (rxn03898): NADPH + O2 + H+ + Benzoate => NADP + cis-1,2-dihydroxybenzoate. EC 1.14.12.10; KEGG R05622
benzoate,NADH:oxygen oxidoreductase (1,2-hydroxylating) (rxn04969): NADH + O2 + H+ + Benzoate => NAD + 1,2-Dihydroxycyclohexa-3,5-diene-1-carboxylate. EC 1.14.12.10; KEGG R07188
2-fluorobenzoate,NADH:oxygen oxidoreductase (1,2-hydroxylating) (rxn07889): NADH + O2 + H+ + 2-Fluorobenzoate => NAD + 2-Fluorocyclohexadiene-cis,cis-1,2-diol-1-carboxylate. EC 1.14.12.10; KEGG R08100
2-fluorobenzoate,NADH:oxygen oxidoreductase (1,2-hydroxylating) (rxn07890): NADH + O2 + H+ + 2-Fluorobenzoate => NAD + 6-Fluorocyclohexadiene-cis,cis-1,2-diol-1-carboxylate. EC 1.14.12.10; KEGG R08101
3-fluorobenzoate,NADH:oxygen oxidoreductase (1,2-hydroxylating) (rxn07896): NADH + O2 + H+ + 3-Fluorobenzoate => NAD + 3-Fluorocyclohexadiene-cis,cis-1,2-diol-1-carboxylate. EC 1.14.12.10; KEGG R08108
3-fluorobenzoate,NADH:oxygen oxidoreductase (1,2-hydroxylating) (rxn07897): NADH + O2 + H+ + 3-Fluorobenzoate => NAD + 5-Fluorocyclohexadiene-cis,cis-1,2-diol-1-carboxylate. EC 1.14.12.10; KEGG R08109
4-fluorobenzoate,NADH:oxygen oxidoreductase (1,2-hydroxylating) (rxn07898): NADH + O2 + H+ + 4-Fluorobenzoate => NAD + 4-Fluorocyclohexadiene-cis,cis-1,2-diol-1-carboxylate. EC 1.14.12.10; KEGG R08110
toluene,NADH:oxygen oxidoreductase (1,2-hydroxylating) (rxn02539): NADH + O2 + H+ + Toluol => NAD + Toluene-cis-dihydrodiol. EC 1.14.12.11; KEGG R03559; MetaCyc TOLUENE-DIOXYGENASE-RXN; Rhea 16737, 16738, 16739, 16740; also called toluene 2,3-dioxygenase; toluene dioxygenase
toluene dioxygenase (rxn16013): H2O + TCE => Glyoxalate + 3 Cl-. EC 1.14.12.11; KEGG R09151; not balanced as written (MI:H:-2/O:2|CI:-4)
toluene dioxygenase (rxn16014): 2 H2O + TCE => Formate + 3 Cl-. EC 1.14.12.11; KEGG R09152; not balanced as written (MI:C:-1/H:-4|CI:-4)
naphthalene,NADH:oxygen oxidoreductase (1,2-hydroxylating) (rxn02124): NADH + O2 + H+ + Naphthalene => NAD + trans-1,2-Dihydronaphthalene-1,2-diol. EC 1.14.12.12
naphthalene,NADH:oxygen oxidoreductase (1,2-hydroxylating) (rxn02125): NADH + O2 + H+ + Naphthalene => NAD + cis-1,2-Dihydronaphthalene-1,2-diol. EC 1.14.12.12; KEGG R02968; MetaCyc NAPHTHALENE-12-DIOXYGENASE-RXN; Rhea 19173, 19174, 19175, 19176; also called NDO; naphthalene 1,2-dioxygenase; naphthalene dioxygenase; naphthalene oxygenase
rxn03722 (rxn03722): 2 NADH + O2 + 2 Fluorene => 2 NAD + 2 H+ + 2 9-Fluorenol. EC 1.14.12.12; not balanced as written (CI:4)
R05424 (rxn03724): Ethylenzene <=> 2 H+ + Styrene. EC 1.14.12.12; dG'0 2.7 +/- 0.6 kcal/mol (eQuilibrator); KEGG R05424; not balanced as written (CI:2)
rxn03725 (rxn03725): O2 + 2 Ethylenzene => 2 1-Phenylethanol. EC 1.14.12.12
rxn03726 (rxn03726): NADH + O2 + H+ + 1-Phenylethanol => 2 H2O + NAD + Acetophenone. EC 1.14.12.12
R05427 (rxn03727): O2 + 2 Acetophenone => 2 2-Hydroxyacetophenone. EC 1.14.12.12; KEGG R05427
naphthalene,NADH:oxygen oxidoreductase (1,2-hydroxylating) (rxn04718): NADH + O2 + H+ + 1-Methylnaphthalene => NAD + cis-1,2-Dihydroxy-1,2-dihydro-8-methylnaphthalene. EC 1.14.12.12; KEGG R06909
naphthalene,NADH:oxygen oxidoreductase (1,2-hydroxylating) (rxn04739): NADH + O2 + H+ + (2-Naphthyl)methanol => NAD + cis-1,2-Dihydroxy-1,2-dihydro-7-hydroxymethylnaphthalene. EC 1.14.12.12; KEGG R06930
naphthalene,NADH:oxygen oxidoreductase (1,2-hydroxylating) (rxn04746): NADH + O2 + H+ + 2-Methylnaphthalene => NAD + cis-1,2-Dihydroxy-1,2-dihydro-7-methylnaphthalene. EC 1.14.12.12; KEGG R06937
rxn06913 (rxn06913): O2 + 2 Ethylenzene => 2 (S)-1-Phenylethanol. EC 1.14.12.12
rxn06914 (rxn06914): NADH + O2 + 3 H+ + 1-Phenylethanol => 2 H2O + NAD + (S)-1-Phenylethanol. EC 1.14.12.12; not balanced as written (CI:-2)
anthracene,NADH:oxygen oxidoreductase (1,2-hydroxylating) (rxn07518): NADH + O2 + H+ + Anthracene => NAD + cis-1,2-Anthracenediol. EC 1.14.12.12; KEGG R07704
R05423 (rxn11655): NADH + O2 + H+ + Fluorene => NAD + (+)-(1R,2S)-cis-3,4-Dihydroxy-3,4-dihyd. EC 1.14.12.12; KEGG R05423
R05425 (rxn11656): NADH + O2 + H+ + Ethylenzene => H2O + NAD + (S)-1-Phenylethanol. EC 1.14.12.12; KEGG R05425
R05426 (rxn11657): NADH + O2 + H+ + (S)-1-Phenylethanol => 2 H2O + NAD + Acetophenone. EC 1.14.12.12; KEGG R05426
R09159 (rxn16021): NADH + O2 + H+ + Benzpyrene => NAD + Benzo[a]pyrene-cis-9,10-dihydrodiol. EC 1.14.12.12; KEGG R09159
2-Chlorobenzoate,NADH:oxygen oxidoreductase (1,2-hydroxylating, (rxn00761): NADH + O2 + 2-Chlorobenzoate => NAD + CO2 + Catechol. EC 1.14.12.13; also called dechlorinating, decarboxylating); not balanced as written (MI:Cl:-1/H:1|CI:2)
2-chlorobenzoate,NADH:oxygen oxidoreductase (1,2-hydroxylating, dechlorinating, decarboxylating) (rxn05924): NADH + O2 + H+ + 2-Chlorobenzoate => NAD + CO2 + Catechol + Cl-. EC 1.14.12.13; KEGG R01033; MetaCyc 2-CHLOROBENZOATE-12-DIOXYGENASE-RXN; Rhea 21652, 21653, 21654, 21655; also called 2-chlorobenzoate 1,2-dioxygenase; 2-halobenzoate 1,2-dioxygenase
RXN-10442.c (rxn20916): NADH + O2 + H+ + 2-Fluorobenzoate <=> NAD + CO2 + Catechol + F-. EC 1.14.12.13; MetaCyc RXN-10442
RXN-10443.c (rxn20917): NADH + O2 + H+ + 2-bromobenzoate => NAD + CO2 + Catechol + HBr. EC 1.14.12.13; MetaCyc RXN-10443
RXN-10444.c (rxn20918): NADH + O2 + H+ + 2-iodobenzoate => NAD + CO2 + Catechol + I-. EC 1.14.12.13; MetaCyc RXN-10444
2-aminobenzenesulfonate, NADH:oxygen oxidoreductase (2,3-hydroxylating, ammonia-forming) (rxn03496): NADH + O2 + 2 H+ + Orthanilic acid => NAD + NH3 + 3-Sulfocatechol. EC 1.14.12.14; KEGG R05156; MetaCyc 2ASDOSALCAL-RXN; Rhea 23468, 23469, 23470, 23471; also called (2,3-hydroxylating, ammonia-forming); 2-aminobenzenesulfonate 2,3-dioxygenase; 2-aminobenzenesulfonate, NADH:oxygen oxidoreductase; 2-aminobenzenesulfonate,NADH:oxygen oxidoreductase (2,3-hydroxylating, ammonia-forming)
benzene-1,4-dicarboxylate, NADH:oxygen oxidoreductase (1,2-hydroxylating) (rxn03490): NADH + O2 + H+ + Terephthalate => NAD + Terephthalate-1,2-cis-dihydrodiol. EC 1.14.12.15; KEGG R05148; MetaCyc 1.14.12.15-RXN; Rhea 10312, 10313, 10314, 10315; also called (1,2-hydroxylating); 1,4-dicarboxybenzoate 1,2-dioxygenase; benzene-1,4-dicarboxylate 1,2-dioxygenase; benzene-1,4-dicarboxylate, NADH:oxygen oxidoreductase
quinolin-2-ol, NADH:oxygen oxidoreductase (5,6-hydroxylating) (rxn03497): NADH + O2 + H+ + 2-Quinolone => NAD + 2,5,6-Trihydroxy-5,6-dihydroquinoline. EC 1.14.12.16; KEGG R05157; MetaCyc 1.14.12.16-RXN; Rhea 10976, 10977, 10978, 10979; also called 2-hydroxyquinoline 5,6-dioxygenase; 2-oxo-1,2-dihydroquinoline 5,6-dioxygenase; quinolin-2(1H)-one 5,6-dioxygenase; quinolin-2-ol 5,6-dioxygenase
3-methyl-2-oxo-1,2-dihydroquinoline dioxygenase (rxn24155): NADH + O2 + H+ + 3-Methyl-quinolin-2-ol => NAD + 5,6-Dihydroxy-3-methyl-2-oxo-1,2,5,6-tetrahydroquinoline. EC 1.14.12.16; MetaCyc RXN-642
nitric oxide, NAD(P)H2:oxygen oxidoreductase (rxn03990): NADH + 2 O2 + 2 NO => NAD + H+ + 2 Nitrate. EC 1.14.12.17; KEGG R05724; MetaCyc R621-RXN; BiGG NODOx; Rhea 19469, 19470, 19471, 19472; also called NOD; nitric oxide dioxygenase; nitric oxide,NAD(P)H:oxygen oxidoreductase
nitric oxide, NADPH2:oxygen oxidoreductase (rxn03991): NADPH + 2 O2 + 2 NO => NADP + H+ + 2 Nitrate. EC 1.14.12.17; KEGG R05725; MetaCyc R621-RXN; BiGG NODO, NODOy; Rhea 19465, 19466, 19467, 19468; also called NOD; nitric oxide dioxygenase; nitric oxide,NAD(P)H:oxygen oxidoreductase
nitric oxide,NAD(P)H:oxygen oxidoreductase (rxn20769): 2 O2 + 2 NO + NADH-P-OR-NOP <=> H+ + 2 Nitrate + NAD-P-OR-NOP. EC 1.14.12.17; MetaCyc R621-RXN; also called NOD; nitric oxide dioxygenase
biphenyl,NADH:oxygen oxidoreductase (2,3-hydroxylating) (rxn03573): NADH + O2 + H+ + 4-Chlorobiphenyl => NAD + cis-2,3-Dihydro-2,3-dihydroxy-4'-chlorobiphenyl. EC 1.14.12.18; KEGG R05261
R05262 (rxn03574): NADPH + O2 + H+ + 4-Chlorobiphenyl => NADP + cis-2,3-Dihydro-2,3-dihydroxy-4'-chlorobiphenyl. EC 1.14.12.18; KEGG R05262
biphenyl,NADH2:oxygen oxidoreductase (2,3-hydroxylating) (rxn03575): NADH + O2 + H+ + Biphenyl => NAD + cis-2,3-Dihydro-2,3-dihydroxybiphenyl. EC 1.14.12.18; KEGG R05263; MetaCyc 1.14.12.18-RXN; Rhea 18165, 18166, 18167, 18168; also called biphenyl 2,3-dioxygenase; biphenyl dioxygenase; biphenyl,NADH:oxygen oxidoreductase (2,3-hydroxylating)
biphenyl,NADH:oxygen oxidoreductase (2,3-hydroxylating) (rxn03576): NADPH + O2 + H+ + Biphenyl => NADP + cis-2,3-Dihydro-2,3-dihydroxybiphenyl. EC 1.14.12.18; KEGG R05264
unnamed reaction (rxn40488): NADH + O2 + H+ + 4-bromodiphenyl ether => NAD + 4-bromo-2,3-dihydrodiol-diphenyl ether. EC 1.14.12.18; MetaCyc RXN-17341
3-phenylpropanoate,NADH:oxygen oxidoreductase (2,3-hydroxylating) (rxn04597): NADH + O2 + H+ + Phenylpropanoate => NAD + cis-3-(3-carboxyethyl)-3,5-cyclohexadiene-1,2-diol. EC 1.14.12.19; KEGG R06782; MetaCyc HCAMULTI-RXN; BiGG PPPNDO; Rhea 20357, 20358, 20359, 20360; also called 3-phenylpropanoate dioxygenase; 3-phenylpropionate dioxygenase; Hca dioxygenase; HcaA1A2CD
trans-cinnamate,NADH:oxygen oxidoreductase (2,3-hydroxylating) (rxn04598): NADH + O2 + H+ + (E)-Cinnamate => NAD + cis-3-(3-Carboxyethenyl)-3,5-cyclohexadiene-1,2-diol. EC 1.14.12.19; KEGG R06783; MetaCyc RXN-12072; BiGG CINNDO; Rhea 25058, 25059, 25060, 25061; also called 3-phenylpropanoate dioxygenase; 3-phenylpropanoate,NADH:oxygen oxidoreductase (2,3-hydroxylating); 3-phenylpropionate dioxygenase; Cinnamate dioxygenase
pheophorbide-a,NADPH:oxygen oxidoreductase (biladiene-forming) (rxn14170): NADPH + O2 + 2 H+ + Pheophorbide a <=> NADP + Red chlorophyll catabolite. EC 1.14.12.20; KEGG R08921; MetaCyc RXN-7740; also called PAO; PaO; pheide a monooxygenase; pheide a oxygenase
pheophorbide a oxygenase (rxn24416): NADPH + O2 + 2 H+ + Pheophorbide a <=> NADP + Red chlorophyll catabolite. EC 1.14.12.20; KEGG R08921; MetaCyc RXN-7740; also called PAO; PaO; pheide a monooxygenase; pheide a oxygenase; obsolete duplicate of rxn14170
benzoyl-CoA,NADPH:oxygen oxidoreductase (2,3-hydroxylating) (rxn16399): NADPH + O2 + H+ + Benzoyl-CoA => H2O + NADP + 2,3-Dihydro-2,3-dihydroxybenzoyl-CoA. EC 1.14.12.21, 1.14.13.208; KEGG R09555; MetaCyc RXN-2401; Rhea 48312, 48313, 48314, 48315; also called BoxA/BoxB system; BoxBA; benzoyl-CoA 2,3-dioxygenase; benzoyl-CoA dioxygenase/reductase
9H-carbazole,NADH:oxygen oxidoreductase (2,3-hydroxylating) (rxn03714): NADH + O2 + H+ + Carbazole => NAD + 2'-Aminobiphenyl-2,3-diol. EC 1.14.12.22; KEGG R05414; MetaCyc RXN-11511; Rhea 27838, 27839, 27840, 27841; also called 9H-carbazole,NAD(P)H:oxygen oxidoreductase (2,3-hydroxylating); CARDO; carbazole 1,9a-dioxygenase
9H-carbazole,NADPH:oxygen oxidoreductase (2,3-hydroxylating) (rxn16354): NADPH + O2 + H+ + Carbazole => NADP + 2'-Aminobiphenyl-2,3-diol. EC 1.14.12.22; KEGG R09512; MetaCyc RXN-11511; Rhea 27842, 27843, 27844, 27845; also called 9H-carbazole,NAD(P)H:oxygen oxidoreductase (2,3-hydroxylating); CARDO; carbazole 1,9a-dioxygenase
CARDO (rxn21900): O2 + H+ + Carbazole + NADH-P-OR-NOP <=> 2'-Aminobiphenyl-2,3-diol + NAD-P-OR-NOP. EC 1.14.12.22; MetaCyc RXN-11511; also called 9H-carbazole,NAD(P)H:oxygen oxidoreductase (2,3-hydroxylating); carbazole 1,9a-dioxygenase
unnamed reaction (rxn40522): NADH + O2 + H+ + 1-Chloro-3-nitrobenzene => NAD + Nitrite + 4-Chlorocatechol. EC 1.14.12.23; MetaCyc RXN-16795; Rhea 57804, 57805, 57806, 57807